Reaction: (S)-oxalosuccinate (MNXM1093495) + NADH (MNXM10) + H(+) (MNXM1) = isocitrate(3-) (MNXM89661) + NAD(+) (MNXM8)
Mass and charge balanced.
Compounds:
- (S)-oxalosuccinate (MNXM1093495; chebi:153066), C6H3O7, charge -3, SMILES O=C([O-])C[C@H](C(=O)[O-])C(=O)C(=O)[O-]
- NADH (MNXM10; chebi:57945), C21H27N7O14P2, charge -2, SMILES NC(=O)C1=CN([C@@H]2O[C@H](COP(=O)([O-])OP(=O)([O-])OC[C@H]3O[C@@H](N4C=NC5=C4N=CN=C5N)[C@H](O)[C@@H]3O)[C@@H](O)[C@H]2O)C=CC1
- H(+) (MNXM1; mnx:PROTON), H, charge 1, SMILES [H+]
- isocitrate(3-) (MNXM89661; chebi:16087), C6H5O7, charge -3, SMILES O=C([O-])CC(C(=O)[O-])C(O)C(=O)[O-]
- NAD(+) (MNXM8; chebi:57540), C21H26N7O14P2, charge -1, SMILES NC(=O)C1=CC=C[N+]([C@@H]2O[C@H](COP(=O)([O-])OP(=O)([O-])OC[C@H]3O[C@@H](N4C=NC5=C4N=CN=C5N)[C@H](O)[C@@H]3O)[C@@H](O)[C@H]2O)=C1

The same reaction in each source database:
- BiGG: H+ + Nicotinamide adenine dinucleotide - reduced + Oxalatosuccinate(3-) = Isocitrate + Nicotinamide adenine dinucleotide
- VMH: Nicotinamide adenine dinucleotide + Isocitrate => h + Nicotinamide adenine dinucleotide - reduced + oxalatosuccinate(3-)

Names: EC:1.1.1.42; isocitrate dehydrogenase (NADP(+))
EC numbers: 1.1.1.42 (isocitrate dehydrogenase (NADP(+)))
Source identifiers: BiGG r0425, VMH r0425
MetaNetX MNXR105341
